Organism: Homo sapiens
Source: PhosphoSitePlus regulatory sites

Modified sites with a known effect (1):
- S241 phosphorylation: RMLSSSSsVSSLNSS | function: intracellular localization | protein binding: RAB27A (effect not reported) | PMID 15998322

Protein: SYTL1 (synaptotagmin like 1)
UniProt: Q8IYJ3
